# Dynein light intermediate chain
Organism: Homo sapiens
Source: UniProt family, family

Members (5):
1. DYNC1LI1, DYNC1LI2, DYNC2I1, DYNC2I2, DYNC2LI1